Compound: Cyperolone
KEGG compound C16946

[Properties]
Formula: C15H24O2
Exact mass: 236.1776
Mol weight: 236.35

[Cross-references]
CAS: 13741-46-3
PubChem: 96023434
KNApSAcK: C00021910
NIKKAJI: J14.923C
